Organism: Mus musculus (Mouse)

Member: Glutathione hydrolase 1 proenzyme, gene Ggt1, UniProt Q60928, EC 3.4.19.13, 2.3.2.2, 3.4.19.14
  an N-terminal (5-L-glutamyl)-[peptide] + an alpha-amino acid <=> 5-L-glutamyl amino acid + an N-terminal L-alpha-aminoacyl-[peptide] [RHEA:23904]
  glutathione + H2O => L-cysteinylglycine + L-glutamate [RHEA:28807]
  an S-substituted glutathione + H2O => an S-substituted L-cysteinylglycine + L-glutamate [RHEA:59468]
  leukotriene C4 + H2O => leukotriene D4 + L-glutamate [RHEA:31563]
  (13R)-S-glutathionyl-(14S)-hydroxy-(4Z,7Z,9E,11E,16Z,19Z)-docosahexaenoate + H2O => (13R)-S-cysteinylglycyl-(14S)-hydroxy-(4Z,7Z,9E,11E,16Z,19Z)-docosahexaenoate + L-glutamate [RHEA:53512]
  Regulation: Activated by autocatalytic cleavage.
  Location: Cell membrane; Single-pass type II membrane protein
  Function: Cleaves the gamma-glutamyl bond of extracellular glutathione (gamma-Glu-Cys-Gly), glutathione conjugates (such as maresin conjugate (13R)-S-glutathionyl-(14S)-hydroxy-(4Z,7Z,9E,11E,16Z,19Z)-docosahexaenoate, MCTR1) and other gamma-glutamyl compounds (such as leukotriene C4, LTC4). The metabolism of glutathione by GGT1 releases free glutamate and the dipeptide cysteinyl-glycine, which is hydrolyzed to cysteine and glycine by dipeptidases. In the presence of high concentrations of dipeptides and some amino acids, can also catalyze a transpeptidation reaction, transferring the gamma-glutamyl moiety to an acceptor amino acid to form a new gamma-glutamyl compound. Contributes to cysteine homeostasis, glutathione homeostasis and in the conversion of the leukotriene LTC4 to LTD4 (By similarity). Indirectly regulates multiple aspects of skeletal biology (PubMed:12810527).
  Evidence for the pathway: by similarity
Member: Glutathione hydrolase 5 proenzyme, gene Ggt5, UniProt Q9Z2A9, EC 3.4.19.13, 2.3.2.2, 3.4.19.14
  glutathione + H2O => L-cysteinylglycine + L-glutamate [RHEA:28807]
  an S-substituted glutathione + H2O => an S-substituted L-cysteinylglycine + L-glutamate [RHEA:59468] PMID:11463821, PMID:12163373, PMID:30842656, PMID:9774450
  leukotriene C4 + H2O => leukotriene D4 + L-glutamate [RHEA:31563] PMID:11463821, PMID:12163373, PMID:9774450
  S-[(2E,6E,10E)-geranylgeranyl]-L-glutathione + H2O => S-[(2E,6E,10E)-geranylgeranyl]-L-cysteinylglycine + L-glutamate [RHEA:65120] PMID:30842656
  an N-terminal (5-L-glutamyl)-[peptide] + an alpha-amino acid => 5-L-glutamyl amino acid + an N-terminal L-alpha-aminoacyl-[peptide] [RHEA:23904]
  Regulation: Inhibited by serine-borate.
  Location: Membrane; Single-pass type II membrane protein
  Evidence for the pathway: experimental (PMID:11463821, PMID:12163373, PMID:9774450)

Pathway: leukotriene D4 biosynthesis (lipid metabolism) in Mus musculus (Mouse).
